Organism: Ehrlichia canis (strain Jake)

Member: Bifunctional protein FolD, gene folD (Ecaj_0680), UniProt Q3YRE3, EC 1.5.1.5, 3.5.4.9
  (6R)-5,10-methylene-5,6,7,8-tetrahydrofolate + NADP(+) = (6R)-5,10-methenyltetrahydrofolate + NADPH [RHEA:22812]
  (6R)-5,10-methenyltetrahydrofolate + H2O = (6R)-10-formyltetrahydrofolate + H(+) [RHEA:23700]
  Function: Catalyzes the oxidation of 5,10-methylenetetrahydrofolate to 5,10-methenyltetrahydrofolate and then the hydrolysis of 5,10-methenyltetrahydrofolate to 10-formyltetrahydrofolate.
  Evidence for the pathway: by sequence model
Member: Serine hydroxymethyltransferase, gene glyA (Ecaj_0692), UniProt Q3YRD1, EC 2.1.2.1
  (6R)-5,10-methylene-5,6,7,8-tetrahydrofolate + glycine + H2O = (6S)-5,6,7,8-tetrahydrofolate + L-serine [RHEA:15481]
  Cofactors: pyridoxal 5'-phosphate
  Location: Cytoplasm
  Function: Catalyzes the reversible interconversion of serine and glycine with tetrahydrofolate (THF) serving as the one-carbon carrier. This reaction serves as the major source of one-carbon groups required for the biosynthesis of purines, thymidylate, methionine, and other important biomolecules. Also exhibits THF-independent aldolase activity toward beta-hydroxyamino acids, producing glycine and aldehydes, via a retro-aldol mechanism.
  Evidence for the pathway: by sequence model

Pathway: tetrahydrofolate interconversion (one-carbon metabolism) in Ehrlichia canis (strain Jake).
